atcaya (ZFIN:ZDB-GENE-070705-185)
Organism: Danio rerio
Type: Gene Ontology causal activity model

Annotated activities:
- atcaya acts causally upstream of or within regulation of synaptic transmission, cholinergic [mutant phenotype: PMID 26343454]